Glycine, serine and threonine metabolism in an organism that the file does not name
Subsystem of OptFlux repository model iCM925, a genome-scale metabolic model of an organism that the file does not name. It holds 14 reactions and 14 genes.

- 2amac + h2o → nh4 + pyr in the cytoplasm. 2-Aminoacrylate hydrolysis (EC 4.3.1.17), no gene assigned.
- pyr + ser-L ⇌ ala-L + hpyr in the cytoplasm. SPT, encoded by Cbei_0759.
- glx + ser-L ⇌ gly + hpyr in the cytoplasm. SGLYAT, encoded by Cbei_0759.
- athr-L ⇌ acald + gly in the cytoplasm. L-allo-Threonine Aldolase, encoded by Cbei_4155.
- h + mthgxl + nadph ⇌ acetol + nadp in the cytoplasm. Aldose reductase (methylglyoxal) (EC 1.1.1, 1.1.1.-), encoded by Cbei_2421.
- betald + h2o + nad → glyb + 2 h + nadh in the cytoplasm. Betaine-aldehyde dehydrogenase (EC 1.2.1.8), encoded by Cbei_4936.
- betald + h2o + nadp → glyb + 2 h + nadph in the cytoplasm. Betaine-aldehyde dehydrogenase (EC 1.2.1.8), encoded by Cbei_4936.
- atp + hom-L → adp + h + phom in the cytoplasm. Homoserine kinase (EC 2.7.1.39), encoded by Cbei_1294.
- h2o + phom → pi + thr-L in the cytoplasm. Threonine synthase (EC 4.2.3.1), encoded by Cbei_1293.
- thr-L → acald + gly in the cytoplasm. Threonine aldolase (EC 4.1.2.48, 4.1.2.5), encoded by Cbei_4155.
- 3pg + nad ⇌ 3php + h + nadh in the cytoplasm. Phosphoglycerate dehydrogenase (EC 1.1.1.95), encoded by Cbei_4594 or Cbei_4927.
- 3php + glu-L → akg + pser-L in the cytoplasm. Phosphoserine transaminase (EC 2.6.1.52), encoded by Cbei_0075.
- h2o + pser-L → pi + ser-L in the cytoplasm. Phosphoserine phosphatase (L-serine) (EC 3.1.3.3), encoded by Cbei_1022 or Cbei_4314.
- ser-L → nh4 + pyr in the cytoplasm. L-serine deaminase (EC 4.3.1.15, 4.3.1.17, 4.3.1.19), encoded by Cbei_2232 or Cbei_4498 or Cbei_4499.